Automatic matches of the figure's words to Homo sapiens gene names (unchecked): CHD4, ATM, SETDB1, RAD51, CDC25A, CCNB1, CDC45, CDK2
Automatic matches of the figure's words to Mus musculus gene names (unchecked): Chd4, Atm, Setdb1, H2, Rad51, Cdc25a, Ccnb1, Cdc45, Cdk2

Caption: Mi-2/NuRD complex depletion in germinal center B cells leads to alterations in chromatin, checkpoint activation, and delayed progression through S phase. Disruption of pericentric heterochromatin higher-order structure results in activation of ATM, as well as downstream components of the intra–S phase checkpoint. This signaling pathway delays S phase progression by destabilizing CDC25A to prevent late origin firing, blocking cyclin B1 production to prevent progression into G2 phase, and accumulating nuclear Rad51, which stabilizes stalled or damaged forks and blocks further replication.
Paper: Mi-2/NuRD complex function is required for normal S phase progression and assembly of pericentric heterochromatin. Jennifer K. Sims, et al. Mol Biol Cell. 2011 Sep 1;22(17):3094-3102. PMC3164457, F5
Pathway figure: Mi-2/NuRD complex depletion in germinal center B cells leads to alterations in chromatin, checkpoint activation, and delayed progression through S phase
